Caption: Increased PI(3)P synthesis upon cLTP promotes endocytic recycling through the SNX17 and SNX27 pathways, and is necessary for the cLTP-dependent structural changes in dendritic spines. Glycine-mediated cLTP (1) activates the CamKII pathway (2) and promotes the recruitment of the lipid kinase VPS34 to endosomes, leading to an increase in PI(3)P-positive endosomes (3). This rise in PI(3)P levels facilitates the recruitment of the SNX17-Retriever and SNX27-Retromer pathways to dendritic spines (4), leading to increased recycling of cell surface proteins (5). SNX17 and SNX27 mediate the recycling of distinct sets of cell surface proteins, including β1 integrin and the AMPA receptor subunit GluA1, respectively, that are necessary for the cLTP response (6). Created with BioRender.com
Paper: PI(3)P coordinates SNX17- and SNX27-dependent protein recycling for long-term synaptic plasticity. Pilar Rivero-Ríos, et al. J Cell Biol. 2025 Nov 03;224(11). PMC12494181, F10
Pathway figure: PI(3)P-mediated regulation of endocytic recycling upon cLTP
